# L-Leucine <=> 3-Methylbutanoic acid
KEGG reaction R08411

[Equation]
L-Leucine <=> 3-Methylbutanoic acid

[Compounds]
* L-Leucine (C00123, C6H13NO2)
* 3-Methylbutanoic acid (C08262, C5H10O2)

[Substrate-product pairs]
* L-Leucine / 3-Methylbutanoic acid (RC02156)

[Pathways]
* Biosynthesis of secondary metabolites (map01110)

[Comment]
* multi-step reaction
* incomplete reaction
